Kinetic measurements of one enzymatic reaction
Agrobacterium tumefaciens: D-apiose dehydrogenase (EC 1.1.1.420), apsD (B9JK80). Source: Functional assignment of multiple catabolic pathways for D-apiose (PMID 29867142).
  - forward direction; rate law Michaelis-Menten; recombinant; 25 °C; concentration(NAD+) 0.0015 M, kcat/Km(D-Apiose) 6.8e+05 M^-1 s^-1, kcat 53 ± 1 s^-1, Km(D-Apiose) 7.8e-05 ± 9e-06 M
Paraburkholderia graminis: D-apiose dehydrogenase (EC 1.1.1.420), apsD (B1G894). Source: Functional assignment of multiple catabolic pathways for D-apiose (PMID 29867142).
  - forward direction; rate law Michaelis-Menten; recombinant; 25 °C; Km(D-Apiose) 0.00011 ± 1e-05 M, kcat/Km(D-Apiose) 1.1e+05 M^-1 s^-1, kcat 12 ± 0.3 s^-1, concentration(NAD+) 0.0015 M

Reaction: NAD+ + D-Apiose <-> NADH + H+ + D-Apionolactone (SABIO-RK)